One subsystem of OptFlux repository model iYali4, a genome-scale metabolic model of Yarrowia lipolytica CLIB122: 95 reactions and 18 genes.

1. acetyl-CoA C-acyltransferase (palmitoyl-CoA), EC 2.3.1.16
   3-oxooctadecanoyl-CoA_C39H68N7O18P3S + coenzyme A_C21H36N7O16P3S => acetyl-CoA_C23H38N7O17P3S + palmitoyl-CoA_C37H66N7O17P3S  (peroxisome)
   Genes: YALI0E18568g

2. acyl-CoA oxidase (hexadecanoyl-CoA), EC 1.3.3.6
   palmitoyl-CoA_C37H66N7O17P3S + oxygen_O2 => hydrogen peroxide_H2O2 + hexadec-2-enoyl-CoA_C37H64N7O17P3S  (peroxisome)
   Genes: YALI0D24750g

3. acyl-CoA oxidase (decanoyl-CoA), EC 1.3.3.6
   decanoyl-CoA_C31H54N7O17P3S + oxygen_O2 => hydrogen peroxide_H2O2 + trans-dec-2-enoyl-CoA_C31H48N7O17P3S  (peroxisome)
   Genes: YALI0D24750g

4. acyl-CoA oxidase (dodecanoyl-CoA), EC 1.3.3.6
   lauroyl-CoA_C33H58N7O17P3S + oxygen_O2 => hydrogen peroxide_H2O2 + trans-dodec-2-enoyl-CoA_C33H52N7O17P3S  (peroxisome)
   Genes: YALI0D24750g

5. acyl-CoA oxidase (hexacosanoyl-CoA), EC 1.3.3.6
   oxygen_O2 + hexacosanoyl-CoA_C47H86N7O17P3S => hydrogen peroxide_H2O2 + trans-hexacos-2-enoyl-CoA_C47H84N7O17P3S  (peroxisome)
   Genes: YALI0D24750g

6. acyl-CoA oxidase (tetradecanoyl-CoA), EC 1.3.3.6
   myristoyl-CoA_C35H62N7O17P3S + oxygen_O2 => hydrogen peroxide_H2O2 + trans-tetradec-2-enoyl-CoA_C35H56N7O17P3S  (peroxisome)
   Genes: YALI0D24750g

7. fatty-acyl-CoA synthase (n-C16:0CoA)
   21 H+_p+1 + 14 NADPH_C21H30N7O17P3 + acetyl-CoA_C23H38N7O17P3S + 7 malonyl-CoA_C24H38N7O19P3S => 7 H2O_H2O + 14 NADP(+)_C21H28N7O17P3 + 7 coenzyme A_C21H36N7O16P3S + 7 carbon dioxide_CO2 + palmitoyl-CoA_C37H66N7O17P3S  (cytoplasm)
   Genes: YALI0B15059g and YALI0B19382g

8. fatty-acyl-CoA synthase (n-C18:0CoA)
   24 H+_p+1 + 16 NADPH_C21H30N7O17P3 + acetyl-CoA_C23H38N7O17P3S + 8 malonyl-CoA_C24H38N7O19P3S => 8 H2O_H2O + 16 NADP(+)_C21H28N7O17P3 + 8 coenzyme A_C21H36N7O16P3S + 8 carbon dioxide_CO2 + stearoyl-CoA_C39H70N7O17P3S  (cytoplasm)
   Genes: YALI0B15059g and YALI0B19382g

9. fatty-acid--CoA ligase (dodecanoate), ER membrane
   coenzyme A_C21H36N7O16P3S + ATP_C10H16N5O13P3 + laurate_C12H24O2 <=> diphosphate_H4O7P2 + lauroyl-CoA_C33H58N7O17P3S + AMP_C10H14N5O7P  (endoplasmic reticulum membrane)
   Genes: YALI0D17864g

10. fatty-acid--CoA ligase (tetradecanoate), ER membrane
   coenzyme A_C21H36N7O16P3S + ATP_C10H16N5O13P3 + myristate_C14H28O2 <=> diphosphate_H4O7P2 + myristoyl-CoA_C35H62N7O17P3S + AMP_C10H14N5O7P  (endoplasmic reticulum membrane)
   Genes: YALI0D17864g

11. fatty-acid--CoA ligase (hexadecanoate), ER membrane
   coenzyme A_C21H36N7O16P3S + ATP_C10H16N5O13P3 + palmitate_C16H32O2 <=> diphosphate_H4O7P2 + palmitoyl-CoA_C37H66N7O17P3S + AMP_C10H14N5O7P  (endoplasmic reticulum membrane)
   Genes: YALI0D17864g

12. fatty-acid--CoA ligase (hexadecenoate), ER membrane
   coenzyme A_C21H36N7O16P3S + ATP_C10H16N5O13P3 + palmitoleate_C16H30O2 <=> palmitoleoyl-CoA_C37H64N7O17P3S + diphosphate_H4O7P2 + AMP_C10H14N5O7P  (endoplasmic reticulum membrane)
   Genes: YALI0D17864g

13. fatty-acid--CoA ligase (octadecanoate), ER membrane
   coenzyme A_C21H36N7O16P3S + ATP_C10H16N5O13P3 + stearate_C18H36O2 <=> diphosphate_H4O7P2 + stearoyl-CoA_C39H70N7O17P3S + AMP_C10H14N5O7P  (endoplasmic reticulum membrane)
   Genes: YALI0D17864g

14. fatty-acid--CoA ligase (octadecenoate), ER membrane
   coenzyme A_C21H36N7O16P3S + ATP_C10H16N5O13P3 + oleate_C18H34O2 <=> oleoyl-CoA_C39H68N7O17P3S + diphosphate_H4O7P2 + AMP_C10H14N5O7P  (endoplasmic reticulum membrane)
   Genes: YALI0D17864g

15. fatty-acid--CoA ligase (behenate), ER membrane
   coenzyme A_C21H36N7O16P3S + ATP_C10H16N5O13P3 + behenate <=> diphosphate_H4O7P2 + docosanoyl-CoA_C43H78N7O17P3S + AMP_C10H14N5O7P  (endoplasmic reticulum membrane)
   Genes: YALI0D17864g

16. fatty-acid--CoA ligase (lignoceric acid), ER membrane
   coenzyme A_C21H36N7O16P3S + ATP_C10H16N5O13P3 + lignoceric acid_C24H48O2 <=> diphosphate_H4O7P2 + tetracosanoyl-CoA_C45H82N7O17P3S + AMP_C10H14N5O7P  (endoplasmic reticulum membrane)
   Genes: YALI0D17864g

17. fatty-acid--CoA ligase (cerotic acid), ER membrane
   coenzyme A_C21H36N7O16P3S + ATP_C10H16N5O13P3 + cerotic acid_C26H52O2 <=> diphosphate_H4O7P2 + hexacosanoyl-CoA_C47H86N7O17P3S + AMP_C10H14N5O7P  (endoplasmic reticulum membrane)
   Genes: YALI0D17864g

18. fatty-acid--CoA ligase (dodecanoate), lipid particle
   coenzyme A_C21H36N7O16P3S + ATP_C10H16N5O13P3 + laurate_C12H24O2 <=> diphosphate_H4O7P2 + AMP_C10H14N5O7P + lauroyl-CoA_C33H58N7O17P3S  (lipid particle)
   Genes: YALI0D17864g

19. fatty-acid--CoA ligase (tetradecanoate), lipid particle
   coenzyme A_C21H36N7O16P3S + ATP_C10H16N5O13P3 + myristate_C14H28O2 <=> diphosphate_H4O7P2 + AMP_C10H14N5O7P + myristoyl-CoA_C35H62N7O17P3S  (lipid particle)
   Genes: YALI0D17864g

20. fatty-acid--CoA ligase (hexadecanoate), lipid particle
   coenzyme A_C21H36N7O16P3S + ATP_C10H16N5O13P3 + palmitate_C16H32O2 <=> diphosphate_H4O7P2 + AMP_C10H14N5O7P + palmitoyl-CoA_C37H66N7O17P3S  (lipid particle)
   Genes: YALI0D17864g

21. fatty-acid--CoA ligase (hexadecenoate), lipid particle
   coenzyme A_C21H36N7O16P3S + ATP_C10H16N5O13P3 + palmitoleate_C16H30O2 <=> diphosphate_H4O7P2 + AMP_C10H14N5O7P + palmitoleoyl-CoA_C37H64N7O17P3S  (lipid particle)
   Genes: YALI0D17864g

22. fatty-acid--CoA ligase (octadecanoate), lipid particle
   coenzyme A_C21H36N7O16P3S + ATP_C10H16N5O13P3 + stearate_C18H36O2 <=> diphosphate_H4O7P2 + AMP_C10H14N5O7P + stearoyl-CoA_C39H70N7O17P3S  (lipid particle)
   Genes: YALI0D17864g

23. fatty-acid--CoA ligase (octadecenoate), lipid particle
   coenzyme A_C21H36N7O16P3S + ATP_C10H16N5O13P3 + oleate_C18H34O2 <=> diphosphate_H4O7P2 + AMP_C10H14N5O7P + oleoyl-CoA_C39H68N7O17P3S  (lipid particle)
   Genes: YALI0D17864g

24. fatty-acid--CoA ligase (behenate), lipid particle
   coenzyme A_C21H36N7O16P3S + ATP_C10H16N5O13P3 + behenate <=> diphosphate_H4O7P2 + AMP_C10H14N5O7P + docosanoyl-CoA_C43H78N7O17P3S  (lipid particle)
   Genes: YALI0D17864g

25. fatty-acid--CoA ligase (lignoceric acid), lipid particle
   coenzyme A_C21H36N7O16P3S + ATP_C10H16N5O13P3 + lignoceric acid_C24H48O2 <=> diphosphate_H4O7P2 + AMP_C10H14N5O7P + tetracosanoyl-CoA_C45H82N7O17P3S  (lipid particle)
   Genes: YALI0D17864g

26. fatty-acid--CoA ligase (cerotic acid), lipid particle
   coenzyme A_C21H36N7O16P3S + ATP_C10H16N5O13P3 + cerotic acid_C26H52O2 <=> diphosphate_H4O7P2 + AMP_C10H14N5O7P + hexacosanoyl-CoA_C47H86N7O17P3S  (lipid particle)
   Genes: YALI0D17864g

27. fatty-acid--CoA ligase (hexadecenoate), peroxisome, EC 6.2.1.3
   coenzyme A_C21H36N7O16P3S + ATP_C10H16N5O13P3 + palmitoleate_C16H30O2 <=> AMP_C10H14N5O7P + diphosphate_H4O7P2 + palmitoleoyl-CoA_C37H64N7O17P3S  (peroxisome)
   Genes: YALI0E16016g

28. acyl-CoA oxidase (palmitoleoyl-CoA), EC 1.3.3.6
   oxygen_O2 + palmitoleoyl-CoA_C37H64N7O17P3S => hydrogen peroxide_H2O2 + trans-2,cis-9-hexadecadienoyl-CoA  (peroxisome)
   Genes: YALI0F10857g or YALI0D27654g or YALI0C23859g

29. 2-enoyl-CoA hydratase (3-hydroxy-cis-hexadec-9-enoyl-CoA)
   H2O_H2O + trans-2,cis-9-hexadecadienoyl-CoA => (R)-3-hydroxy-cis-hexadec-9-enoyl-CoA  (peroxisome)
   Genes: YALI0E15378g

30. 3-hydroxyacyl-CoA dehydrogenase (3-oxo-cis-hexadec-9-enoyl-CoA)
   NAD_C21H27N7O14P2 + (R)-3-hydroxy-cis-hexadec-9-enoyl-CoA => H+_p+1 + NADH_C21H29N7O14P2 + 3-oxo-cis-hexadec-9-enoyl-CoA  (peroxisome)
   Genes: YALI0E15378g

31. 2,4-dienoyl-CoA reductase (trans-2,trans-4-dodecadienoyl-CoA)
   H+_p+1 + NADPH_C21H30N7O17P3 + trans-2,trans-4-dodecadienoyl-CoA => NADP(+)_C21H28N7O17P3 + trans-dodec-3-enoyl-CoA  (peroxisome)
   Genes: YALI0C03003g or YALI0D01694g or YALI0E14322g

32. delta3,delta2-enoyl-CoA isomerase (trans-dodec-3-enoyl-CoA)
   trans-dodec-3-enoyl-CoA => trans-dodec-2-enoyl-CoA_C33H52N7O17P3S  (peroxisome)
   Genes: YALI0B10406g

33. 2,4-dienoyl-CoA reductase (trans-2,trans-4-tetradecadienoyl-CoA)
   H+_p+1 + NADPH_C21H30N7O17P3 + trans-2,trans-4-tetradecadienoyl-CoA => NADP(+)_C21H28N7O17P3 + trans-tetradec-3-enoyl-CoA  (peroxisome)
   Genes: YALI0C03003g or YALI0D01694g or YALI0E14322g

34. delta3,delta2-enoyl-CoA isomerase (trans-tetradec-3-enoyl-CoA)
   trans-tetradec-3-enoyl-CoA => trans-tetradec-2-enoyl-CoA_C35H56N7O17P3S  (peroxisome)
   Genes: YALI0B10406g

35. acetyl-CoA C-acyltransferase (cis-tetradec-7-enoyl-CoA)
   coenzyme A_C21H36N7O16P3S + 3-oxo-cis-hexadec-9-enoyl-CoA => acetyl-CoA_C23H38N7O17P3S + cis-tetradec-7-enoyl-CoA  (peroxisome)
   Genes: YALI0E18568g

36. acyl-CoA oxidase (cis-tetradec-7-enoyl-CoA), EC 1.3.3.6
   oxygen_O2 + cis-tetradec-7-enoyl-CoA => hydrogen peroxide_H2O2 + trans-2,cis-7-tetradecadienoyl-CoA  (peroxisome)
   Genes: YALI0F10857g or YALI0D27654g or YALI0C23859g

37. 2-enoyl-CoA hydratase (3-hydroxy-cis-tetradec-7-enoyl-CoA)
   H2O_H2O + trans-2,cis-7-tetradecadienoyl-CoA => (R)-3-hydroxy-cis-tetradec-7-enoyl-CoA  (peroxisome)
   Genes: YALI0E15378g

38. 3-hydroxyacyl-CoA dehydrogenase (3-oxo-cis-tetradec-7-enoyl-CoA)
   NAD_C21H27N7O14P2 + (R)-3-hydroxy-cis-tetradec-7-enoyl-CoA => H+_p+1 + NADH_C21H29N7O14P2 + 3-oxo-cis-tetradec-7-enoyl-CoA  (peroxisome)
   Genes: YALI0E15378g

39. acetyl-CoA C-acyltransferase (cis-dodec-5-enoyl-CoA)
   coenzyme A_C21H36N7O16P3S + 3-oxo-cis-tetradec-7-enoyl-CoA => acetyl-CoA_C23H38N7O17P3S + cis-dodec-5-enoyl-CoA  (peroxisome)
   Genes: YALI0E18568g

40. acyl-CoA oxidase (cis-dodec-5-enoyl-CoA), EC 1.3.3.6
   oxygen_O2 + cis-dodec-5-enoyl-CoA => hydrogen peroxide_H2O2 + trans-2,cis-5-dodecadienoyl-CoA  (peroxisome)
   Genes: YALI0F10857g or YALI0D27654g or YALI0C23859g

41. 2-enoyl-CoA hydratase (3-hydroxy-cis-dodec-5-enoyl-CoA)
   H2O_H2O + trans-2,cis-5-dodecadienoyl-CoA => (R)-3-hydroxy-cis-dodec-5-enoyl-CoA  (peroxisome)
   Genes: YALI0E15378g

42. 3-hydroxyacyl-CoA dehydrogenase (3-oxo-cis-dodec-5-enoyl-CoA)
   NAD_C21H27N7O14P2 + (R)-3-hydroxy-cis-dodec-5-enoyl-CoA => H+_p+1 + NADH_C21H29N7O14P2 + 3-oxo-cis-dodec-5-enoyl-CoA  (peroxisome)
   Genes: YALI0E15378g

43. acetyl-CoA C-acyltransferase (cis-dec-3-enoyl-CoA)
   coenzyme A_C21H36N7O16P3S + 3-oxo-cis-dodec-5-enoyl-CoA => acetyl-CoA_C23H38N7O17P3S + cis-dec-3-enoyl-CoA  (peroxisome)
   Genes: YALI0E18568g

44. delta3,delta2-enoyl-CoA isomerase (cis-dec-3-enoyl-CoA)
   cis-dec-3-enoyl-CoA => trans-dec-2-enoyl-CoA_C31H48N7O17P3S  (peroxisome)
   Genes: YALI0B10406g

45. delta3,delta2-enoyl-CoA isomerase (trans-2,cis-5-dodecadienoyl-CoA)
   trans-2,cis-5-dodecadienoyl-CoA => trans-3,cis-5-dodecadienoyl-CoA  (peroxisome)
   Genes: YALI0B10406g

46. delta(3,5)-delta(2,4)-dienoyl-CoA isomerase (trans-3,cis-5-dodecadienoyl-CoA)
   trans-3,cis-5-dodecadienoyl-CoA => trans-2,trans-4-dodecadienoyl-CoA  (peroxisome)
   Genes: YALI0B10406g

47. fatty-acid--CoA ligase (octadecanoate), peroxisome, EC 6.2.1.3
   coenzyme A_C21H36N7O16P3S + ATP_C10H16N5O13P3 + stearate_C18H36O2 <=> stearoyl-CoA_C39H70N7O17P3S + AMP_C10H14N5O7P + diphosphate_H4O7P2  (peroxisome)
   Genes: YALI0E16016g

48. acyl-CoA oxidase (octadecanoyl-CoA), EC 1.3.3.6
   oxygen_O2 + stearoyl-CoA_C39H70N7O17P3S => hydrogen peroxide_H2O2 + trans-octadec-2-enoyl-CoA_C39H68N7O17P3S  (peroxisome)
   Genes: YALI0D24750g

49. fatty-acid--CoA ligase (octadecenoate), peroxisome, EC 6.2.1.3
   coenzyme A_C21H36N7O16P3S + ATP_C10H16N5O13P3 + oleate_C18H34O2 <=> AMP_C10H14N5O7P + diphosphate_H4O7P2 + oleoyl-CoA_C39H68N7O17P3S  (peroxisome)
   Genes: YALI0E16016g

50. acyl-CoA oxidase (oleoyl-CoA), EC 1.3.3.6
   oxygen_O2 + oleoyl-CoA_C39H68N7O17P3S => hydrogen peroxide_H2O2 + trans-2,cis-9-octadecadienoyl-CoA  (peroxisome)
   Genes: YALI0F10857g or YALI0D27654g or YALI0C23859g

51. 2-enoyl-CoA hydratase (3-hydroxy-cis-octadec-9-enoyl-CoA)
   H2O_H2O + trans-2,cis-9-octadecadienoyl-CoA => (R)-3-hydroxy-cis-octadec-9-enoyl-CoA  (peroxisome)
   Genes: YALI0E15378g

52. 3-hydroxyacyl-CoA dehydrogenase (3-oxo-cis-octadec-9-enoyl-CoA)
   NAD_C21H27N7O14P2 + (R)-3-hydroxy-cis-octadec-9-enoyl-CoA => H+_p+1 + NADH_C21H29N7O14P2 + 3-oxo-cis-octadec-9-enoyl-CoA  (peroxisome)
   Genes: YALI0E15378g

53. acetyl-CoA C-acyltransferase (cis-hexadec-7-enoyl-CoA)
   coenzyme A_C21H36N7O16P3S + 3-oxo-cis-octadec-9-enoyl-CoA => acetyl-CoA_C23H38N7O17P3S + cis-hexadec-7-enoyl-CoA  (peroxisome)
   Genes: YALI0E18568g

54. acyl-CoA oxidase (cis-hexadec-7-enoyl-CoA), EC 1.3.3.6
   oxygen_O2 + cis-hexadec-7-enoyl-CoA => hydrogen peroxide_H2O2 + trans-2,cis-7-hexadecadienoyl-CoA  (peroxisome)
   Genes: YALI0F10857g or YALI0D27654g or YALI0C23859g

55. 2-enoyl-CoA hydratase (3-hydroxy-cis-hexadec-7-enoyl-CoA)
   H2O_H2O + trans-2,cis-7-hexadecadienoyl-CoA => (R)-3-hydroxy-cis-hexadec-7-enoyl-CoA  (peroxisome)
   Genes: YALI0E15378g

56. 3-hydroxyacyl-CoA dehydrogenase (3-oxo-cis-hexadec-7-enoyl-CoA)
   NAD_C21H27N7O14P2 + (R)-3-hydroxy-cis-hexadec-7-enoyl-CoA => H+_p+1 + NADH_C21H29N7O14P2 + 3-oxo-cis-hexadec-7-enoyl-CoA  (peroxisome)
   Genes: YALI0E15378g

57. acetyl-CoA C-acyltransferase (cis-tetradec-5-enoyl-CoA)
   coenzyme A_C21H36N7O16P3S + 3-oxo-cis-hexadec-7-enoyl-CoA => acetyl-CoA_C23H38N7O17P3S + cis-tetradec-5-enoyl-CoA  (peroxisome)
   Genes: YALI0E18568g

58. acyl-CoA oxidase (cis-tetradec-5-enoyl-CoA), EC 1.3.3.6
   oxygen_O2 + cis-tetradec-5-enoyl-CoA => hydrogen peroxide_H2O2 + trans-2,cis-5-tetradecadienoyl-CoA  (peroxisome)
   Genes: YALI0F10857g or YALI0D27654g or YALI0C23859g

59. 2-enoyl-CoA hydratase (3-hydroxy-cis-tetradec-5-enoyl-CoA)
   H2O_H2O + trans-2,cis-5-tetradecadienoyl-CoA => (R)-3-hydroxy-cis-tetradec-5-enoyl-CoA  (peroxisome)
   Genes: YALI0E15378g

60. 3-hydroxyacyl-CoA dehydrogenase (3-oxo-cis-tetradec-5-enoyl-CoA)
   NAD_C21H27N7O14P2 + (R)-3-hydroxy-cis-tetradec-5-enoyl-CoA => H+_p+1 + NADH_C21H29N7O14P2 + 3-oxo-cis-tetradec-5-enoyl-CoA  (peroxisome)
   Genes: YALI0E15378g

61. acetyl-CoA C-acyltransferase (cis-dodec-3-enoyl-CoA)
   coenzyme A_C21H36N7O16P3S + 3-oxo-cis-tetradec-5-enoyl-CoA => acetyl-CoA_C23H38N7O17P3S + cis-dodec-3-enoyl-CoA  (peroxisome)
   Genes: YALI0E18568g

62. delta3,delta2-enoyl-CoA isomerase (cis-dodec-3-enoyl-CoA)
   cis-dodec-3-enoyl-CoA => trans-dodec-2-enoyl-CoA_C33H52N7O17P3S  (peroxisome)
   Genes: YALI0B10406g

63. delta3,delta2-enoyl-CoA isomerase (trans-2,cis-5-tetradecadienoyl-CoA)
   trans-2,cis-5-tetradecadienoyl-CoA => trans-3,cis-5-tetradecadienoyl-CoA  (peroxisome)
   Genes: YALI0B10406g

64. delta(3,5)-delta(2,4)-dienoyl-CoA isomerase (trans-3,cis-5-tetradecadienoyl-CoA)
   trans-3,cis-5-tetradecadienoyl-CoA => trans-2,trans-4-tetradecadienoyl-CoA  (peroxisome)
   Genes: YALI0B10406g

65. fatty-acid--CoA ligase (arachidate), cell envelope
   ATP_C10H16N5O13P3 + coenzyme A_C21H36N7O16P3S + arachidate <=> AMP_C10H14N5O7P + diphosphate_H4O7P2 + icosanoyl-CoA  (cell envelope)
   Genes: YALI0D17864g

66. fatty-acid--CoA ligase (behenate), cell envelope
   ATP_C10H16N5O13P3 + coenzyme A_C21H36N7O16P3S + behenate <=> AMP_C10H14N5O7P + diphosphate_H4O7P2 + docosanoyl-CoA_C43H78N7O17P3S  (cell envelope)
   Genes: YALI0D17864g

67. fatty-acid--CoA ligase (lignoceric acid), cell envelope
   ATP_C10H16N5O13P3 + coenzyme A_C21H36N7O16P3S + lignoceric acid_C24H48O2 <=> AMP_C10H14N5O7P + diphosphate_H4O7P2 + tetracosanoyl-CoA_C45H82N7O17P3S  (cell envelope)
   Genes: YALI0D17864g

68. fatty-acid--CoA ligase (cerotic acid), cell envelope
   ATP_C10H16N5O13P3 + coenzyme A_C21H36N7O16P3S + cerotic acid_C26H52O2 <=> AMP_C10H14N5O7P + diphosphate_H4O7P2 + hexacosanoyl-CoA_C47H86N7O17P3S  (cell envelope)
   Genes: YALI0D17864g

69. acyl-CoA oxidase (octanoyl-CoA), EC 1.3.3.6
   octanoyl-CoA_C29H50N7O17P3S + oxygen_O2 => hydrogen peroxide_H2O2 + trans-oct-2-enoyl-CoA  (peroxisome)
   Genes: YALI0D24750g or YALI0D27654g or YALI0C23859g

70. 2-enoyl-CoA hydratase (3-hydroxyoctanoyl-CoA), EC 4.2.1.17
   H2O_H2O + trans-oct-2-enoyl-CoA => (R)-3-hydroxyoctanoyl-CoA_C29H50N7O18P3S  (peroxisome)
   Genes: YALI0E15378g

71. 3-hydroxyacyl-CoA dehydrogenase (3-oxooctanoyl-CoA), EC 1.1.1.35
   NAD_C21H27N7O14P2 + (R)-3-hydroxyoctanoyl-CoA_C29H50N7O18P3S => H+_p+1 + NADH_C21H29N7O14P2 + 3-oxooctanoyl-CoA  (peroxisome)
   Genes: YALI0E15378g

72. acetyl-CoA C-acyltransferase (hexanoyl-CoA), EC 2.3.1.16
   coenzyme A_C21H36N7O16P3S + 3-oxooctanoyl-CoA => acetyl-CoA_C23H38N7O17P3S + hexanoyl-CoA_C27H46N7O17P3S  (peroxisome)
   Genes: YALI0E18568g

73. acyl-CoA oxidase (hexanoyl-CoA), EC 1.3.3.6
   oxygen_O2 + hexanoyl-CoA_C27H46N7O17P3S => hydrogen peroxide_H2O2 + trans-hex-2-enoyl-CoA  (peroxisome)
   Genes: YALI0D24750g or YALI0D27654g or YALI0C23859g

74. 2-enoyl-CoA hydratase (3-hydroxyhexanoyl-CoA), EC 4.2.1.17
   H2O_H2O + trans-hex-2-enoyl-CoA => (R)-3-hydroxyhexanoyl-CoA_C27H46N7O18P3S  (peroxisome)
   Genes: YALI0E15378g

75. 3-hydroxyacyl-CoA dehydrogenase (3-oxohexanoyl-CoA), EC 1.1.1.35
   NAD_C21H27N7O14P2 + (R)-3-hydroxyhexanoyl-CoA_C27H46N7O18P3S => H+_p+1 + NADH_C21H29N7O14P2 + 3-oxohexanoyl-CoA_C27H44N7O18P3S  (peroxisome)
   Genes: YALI0E15378g

76. acetyl-CoA C-acyltransferase (butanoyl-CoA), EC 2.3.1.16
   coenzyme A_C21H36N7O16P3S + 3-oxohexanoyl-CoA_C27H44N7O18P3S => acetyl-CoA_C23H38N7O17P3S + butanoyl-CoA_C25H42N7O17P3S  (peroxisome)
   Genes: YALI0E18568g

77. acyl-CoA oxidase (butanoyl-CoA), EC 1.3.3.6
   oxygen_O2 + butanoyl-CoA_C25H42N7O17P3S => hydrogen peroxide_H2O2 + trans-but-2-enoyl-CoA  (peroxisome)
   Genes: YALI0D24750g or YALI0D27654g or YALI0C23859g

78. 2-enoyl-CoA hydratase (3-hydroxybutanoyl-CoA), EC 4.2.1.17
   H2O_H2O + trans-but-2-enoyl-CoA => (R)-3-hydroxybutanoyl-CoA_C25H42N7O18P3S  (peroxisome)
   Genes: YALI0E15378g

79. 3-hydroxyacyl-CoA dehydrogenase (3-oxobutanoyl-CoA), EC 1.1.1.35
   NAD_C21H27N7O14P2 + (R)-3-hydroxybutanoyl-CoA_C25H42N7O18P3S => H+_p+1 + NADH_C21H29N7O14P2 + acetoacetyl-CoA_C25H40N7O18P3S  (peroxisome)
   Genes: YALI0E15378g

80. acetyl-CoA C-acyltransferase (acetyl-CoA)
   coenzyme A_C21H36N7O16P3S + acetoacetyl-CoA_C25H40N7O18P3S => 2 acetyl-CoA_C23H38N7O17P3S  (peroxisome)
   Genes: YALI0E18568g

81. 3-hydroxyacyl-CoA dehydrogenase (3-oxohexacosanoyl-CoA)
   NAD_C21H27N7O14P2 + (R)-3-hydroxyhexacosanoyl-CoA => H+_p+1 + NADH_C21H29N7O14P2 + 3-oxohexacosanoyl-CoA_C47H84N7O18P3S  (peroxisome)
   Genes: YALI0E15378g

82. acetyl-CoA C-acyltransferase (tetracosanoyl-CoA), EC 2.3.1.16
   coenzyme A_C21H36N7O16P3S + 3-oxohexacosanoyl-CoA_C47H84N7O18P3S => acetyl-CoA_C23H38N7O17P3S + tetracosanoyl-CoA_C45H82N7O17P3S  (peroxisome)
   Genes: YALI0E18568g

83. acyl-CoA oxidase (tetracosanoyl-CoA), EC 1.3.3.6
   tetracosanoyl-CoA_C45H82N7O17P3S + oxygen_O2 => hydrogen peroxide_H2O2 + trans-tetracos-2-enoyl-CoA  (peroxisome)
   Genes: YALI0F10857g or YALI0D27654g or YALI0C23859g

84. 2-enoyl-CoA hydratase (3-hydroxytetracosanoyl-CoA), EC 4.2.1.17
   H2O_H2O + trans-tetracos-2-enoyl-CoA => (R)-3-hydroxytetracosanoyl-CoA  (peroxisome)
   Genes: YALI0E15378g or YALI0F11935g

85. 3-hydroxyacyl-CoA dehydrogenase (3-oxotetracosanoyl-CoA), EC 1.1.1.35
   NAD_C21H27N7O14P2 + (R)-3-hydroxytetracosanoyl-CoA => H+_p+1 + NADH_C21H29N7O14P2 + 3-oxotetracosanoyl-CoA_C45H80N7O18P3S  (peroxisome)
   Genes: YALI0E15378g

86. acetyl-CoA C-acyltransferase (docosanoyl-CoA), EC 2.3.1.16
   coenzyme A_C21H36N7O16P3S + 3-oxotetracosanoyl-CoA_C45H80N7O18P3S => acetyl-CoA_C23H38N7O17P3S + docosanoyl-CoA_C43H78N7O17P3S  (peroxisome)
   Genes: YALI0E18568g

87. acyl-CoA oxidase (docosanoyl-CoA), EC 1.3.3.6
   oxygen_O2 + docosanoyl-CoA_C43H78N7O17P3S => hydrogen peroxide_H2O2 + trans-docos-2-enoyl-CoA  (peroxisome)
   Genes: YALI0F10857g or YALI0D27654g or YALI0C23859g

88. 2-enoyl-CoA hydratase (3-hydroxydocosanoyl-CoA), EC 4.2.1.17
   H2O_H2O + trans-docos-2-enoyl-CoA => (R)-3-hydroxydocosanoyl-CoA  (peroxisome)
   Genes: YALI0E15378g or YALI0F11935g

89. 3-hydroxyacyl-CoA dehydrogenase (3-oxodocosanoyl-CoA), EC 1.1.1.35
   NAD_C21H27N7O14P2 + (R)-3-hydroxydocosanoyl-CoA => H+_p+1 + NADH_C21H29N7O14P2 + 3-oxodocosanoyl-CoA_C43H76N7O18P3S  (peroxisome)
   Genes: YALI0E15378g

90. acetyl-CoA C-acyltransferase (icosanoyl-CoA), EC 2.3.1.16
   coenzyme A_C21H36N7O16P3S + 3-oxodocosanoyl-CoA_C43H76N7O18P3S => acetyl-CoA_C23H38N7O17P3S + icosanoyl-CoA  (peroxisome)
   Genes: YALI0E18568g

91. acyl-CoA oxidase (icosanoyl-CoA), EC 1.3.3.6
   oxygen_O2 + icosanoyl-CoA => hydrogen peroxide_H2O2 + trans-icos-2-enoyl-CoA  (peroxisome)
   Genes: YALI0F10857g or YALI0D27654g or YALI0C23859g

92. 2-enoyl-CoA hydratase (3-hydroxyicosanoyl-CoA), EC 4.2.1.17
   H2O_H2O + trans-icos-2-enoyl-CoA => (R)-3-hydroxyicosanoyl-CoA  (peroxisome)
   Genes: YALI0E15378g or YALI0F11935g

93. 3-hydroxyacyl-CoA dehydrogenase (3-oxoicosanoyl-CoA), EC 1.1.1.35
   NAD_C21H27N7O14P2 + (R)-3-hydroxyicosanoyl-CoA => H+_p+1 + NADH_C21H29N7O14P2 + 3-oxoicosanoyl-CoA_C41H72N7O18P3S  (peroxisome)
   Genes: YALI0E15378g

94. acetyl-CoA C-acyltransferase (stearoyl-CoA), EC 2.3.1.16
   coenzyme A_C21H36N7O16P3S + 3-oxoicosanoyl-CoA_C41H72N7O18P3S => acetyl-CoA_C23H38N7O17P3S + stearoyl-CoA_C39H70N7O17P3S  (peroxisome)
   Genes: YALI0E18568g

95. glutaryl-CoA dehydrogenase
   FAD_C27H33N9O15P2 + glutaryl-CoA_C26H42N7O19P3S => carbon dioxide_CO2 + FADH2_C27H35N9O15P2 + crotonoyl-CoA_C25H40N7O17P3S  (mitochondrion)
   Genes: YALI0E33517g and YALI0E16929g and YALI0D20768g

Genes: YALI0E18568g, YALI0D24750g, YALI0B15059g, YALI0B19382g, YALI0D17864g, YALI0E16016g, YALI0D27654g, YALI0C23859g, YALI0F10857g, YALI0E15378g, YALI0F11935g, YALI0B10406g, YALI0C03003g, YALI0D01694g, YALI0E14322g, YALI0E33517g, YALI0E16929g, YALI0D20768g

Subsystem: Fatty acid degradation